# 6-thioinosine 5'-monophosphate:diphosphate phospho-D-ribosyltransferase
KEGG reaction R08237

Equation
6-Mercaptopurine + 5-Phospho-alpha-D-ribose 1-diphosphate <=> 6-Thioinosine-5'-monophosphate + Diphosphate

Compounds
  Diphosphate (C00013, H4P2O7)
  5-Phospho-alpha-D-ribose 1-diphosphate (C00119, C5H13O14P3)
  6-Mercaptopurine (C02380, C5H4N4S)
  6-Thioinosine-5'-monophosphate (C04646, C10H13N4O7PS)

Substrate-product pairs
  6-Mercaptopurine / 6-Thioinosine-5'-monophosphate (RC00122)

Pathways
  Drug metabolism - other enzymes (map00983)

Enzymes
  hypoxanthine phosphoribosyltransferase (EC 2.4.2.8)

Orthologs
  hypoxanthine phosphoribosyltransferase (hprT, hpt, K00760): human HPRT1; Arabidopsis HGPT; E. coli hpt
